# IQ domain-containing protein J
KEGG ortholog K24832
Symbol: IQCJ

Functional classification
  KEGG Orthology (KO) > Brite Hierarchies > Protein families: signaling and cellular processes > Domain-containing proteins not elsewhere classified
  Domain-containing proteins not elsewhere classified > Other domain-containing proteins > IQ domain-containing proteins

Genes in model organisms
  Homo sapiens (human): IQCJ-SCHIP1, IQCJ
  Mus musculus (house mouse): Iqschfp, Iqcj
  Rattus norvegicus (rat): Schip1

References
  Kwasnicka-Crawford DA et al. IQCJ-SCHIP1, a novel fusion transcript encoding a calmodulin-binding IQ motif protein. Biochem Biophys Res Commun 350:890-9 (2006) doi:10.1016/j.bbrc.2006.09.136
